iRhto1108C (BioModels MODEL2408140001): Glycosaminoglycan biosynthesis - heparan sulfate / heparin
Organism: an unnamed organism
1 reaction and 1 gene.
The model assigns no subsystems; reactions are grouped by the KEGG pathway of their KEGG reaction, so a group may be only a fragment of its pathway.

1. O-glycan synthesis, 3-beta-glucuronosyltransferase (B3GAT1) (OGLYCANS_B3GAT1_r), EC 2.4.1.135
   (Gal)2 (Xyl)1 (Ser)1 + UDP-D-glucuronate ⇌ (Gal)2 (GlcA)1 (Xyl)1 (Ser)1 + UDP  (endoplasmic reticulum)
   Genes: rt2574